TFR2
Organism: Homo sapiens
Protein name: Transferrin receptor protein 2

Ligands in cell-cell communication lists:
- TF (Serotransferrin): listed by Baccin 2019 (via LIANA), CellPhoneDB v5, CellTalkDB, Cellinker (via LIANA), ConnectomeDB2025, LIANA consensus, LRdb, NicheNet v2, OmniPath ligrecextra, Ramilowski 2015, connectomeDB2020, iTALK; Signaling by Transferrin; ligand-receptor; secreted ligand; literature supported; PMID 11027676
- RGMA (Repulsive guidance molecule A): listed by CellTalkDB, ConnectomeDB2025, LIANA consensus, NicheNet v2; PMID 22728873
- Iron: listed by MEBOCOST; metabolite receptor; PMID 27013087, 24847265, 20826723, 18565178, 19729324, 11535534, 24055409, 27169626, 11005792, 20593115, 32621410, 17098454, 11673399, 31707638, 27477597, 11358390, 16932966, 27667161, 32054685, 24644245, 20880062, 26608187, 34199599, 20542038, 25635054, 17241880, 17417667, 17181986, 18094142, 24055163, 26029709, 20133002, 19759876, 21150441, 16158226, 17207112, 15521925, 24284962, 15124225, 15317665, 15893030, 21422745, 22460705, 30186425, 16935854, 11027676, 17042772, 12547237, 24556216, 21864651, 34156073, 33323945, 29434729, 17428703, 23582421, 28978826, 30360575, 30034931, 15701302, 12406888